Reaction: sn-Glycerol 3-phosphate + Myristoyl-CoA <-> Coenzyme A + 1-Myristoylglycerol 3-phosphate (SABIO-RK)

Rattus norvegicus: glycerol-3-phosphate O-acyltransferase (EC 2.3.1.15), Gpam (P97564). Source: Purification and characterization of glycerophosphate acyltransferase from rat liver mitochondria (PMID 7961630).
  Myristoyl-CoA + sn-Glycerol 3-phosphate => 1-Myristoylglycerol 3-phosphate + Coenzyme A; tissue liver; rate law Michaelis-Menten; pH 7.5, 37 °C; Km(Myristoyl-CoA) 1.23e-05 M, concentration(sn-Glycerol 3-phosphate) 0.002 M, Vmax 7e-07 mol s^-1 g^-1, concentration(Myristoyl-CoA) 2e-06 to 5e-05 M
  sn-Glycerol 3-phosphate + Myristoyl-CoA => Coenzyme A + 1-Myristoylglycerol 3-phosphate; tissue liver; rate law Michaelis-Menten; pH 7.5, 37 °C; Vmax 4.833e-07 mol s^-1 g^-1, concentration(Myristoyl-CoA) 2e-06 to 5e-05 M, Km(Myristoyl-CoA) 1.61e-05 M, concentration(sn-Glycerol 3-phosphate) 0.002 M
  Myristoyl-CoA + sn-Glycerol 3-phosphate => 1-Myristoylglycerol 3-phosphate + Coenzyme A; tissue liver; rate law Michaelis-Menten; pH 7.5, 37 °C; concentration(sn-Glycerol 3-phosphate) 0.002 M, Km(Myristoyl-CoA) 1.55e-05 M, Vmax 6e-07 mol s^-1 g^-1, concentration(Myristoyl-CoA) 2e-06 to 5e-05 M